A KEGG ortholog group

[Functional classification]
KEGG Orthology (KO) > Not Included in Pathway or Brite > Unclassified: metabolism > Enzymes with EC numbers
Enzymes > 2. Transferases > 2.5  Transferring alkyl or aryl groups, other than methyl groups > 2.5.1  Transferring alkyl or aryl groups, other than methyl groups (only sub-subclass identified to date) > 2.5.1.27  adenylate dimethylallyltransferase (AMP-dependent)

Name of this ortholog: adenylate dimethylallyltransferase
KEGG ortholog K22871
Symbol: tzs
EC: 2.5.1.27

[Cross-references]
COG: COG0324
GO: 0009824

[References]
Hwang HH et al. The Tzs protein and exogenous cytokinin affect virulence gene expression and bacterial growth of Agrobacterium tumefaciens. Phytopathology 103:888-99 (2013) doi:10.1094/PHYTO-01-13-0020-R
